EC 1.1.1.184: carbonyl reductase (NADPH) (BRENDA) (part 5 of 14)

Substrates and products (continued):
- ethyl 4-chloro-3-oxobutanoate + NADPH + H+ -> ethyl (3S)-4-chloro-3-hydroxybutanoate + NADP+ (enantioselectivity shows a strong dependence on temperature. Under optimal conditions of -3°C, (S)-4-chloro-3-hydroxybutanoate in 98% enantiomeric excess is produced); Neurospora crassa [Richter 2011]
- ethyl 4-chloro-3-oxobutanoate + NADPH + H+ -> ethyl (R)-4-chloro-3-hydroxybutanoate + NADP+ (99% conversion, 92% enantiomeric excess; product: 99% conversion, 92% enantiomeric excess); Komagataella pastoris [Li 2013]
- ethyl 4-chloro-3-oxobutanoate + NADPH + H+ -> ethyl (S)-4-chloro-3-hydroxybutanoate + NADP+ (the enantioselectivity of NcCR for the reduction of ethyl 4-chloro-3-oxobutanoate shows a strong dependence on temperature. The enantiomeric excess is substantially increased by decreasing the temperature from 40°C (78.8%) to -3°C (98.0%)); Neurospora crassa, Neurospora crassa DSM 894 [Richter 2011]
- ethyl 4-chloro-3-oxobutanoate + NADPH + H+ -> ethyl 4-chloro-3-hydroxybutanoate + NADP+; Rhodotorula glutinis [Kizaki 2005]
- ethyl 4-chloro-3-oxobutanoate + NADPH + H+ -> ethyl 4-chloro-3-hydroxybutanoate + NADP+ (384% of the activity with ethyl 2-methyl-3-oxobutanoate); Thermotoga maritima, Thermotoga maritima DSM 3109, Thermotoga maritima MSB8 / DSM 3109 / ATCC 43589 [Ma 2013]
- ethyl 4-chloro-3-oxobutanoate + NADPH + H+ => (S)-ethyl 4-chloro-3-hydroxybutanoate + NADP+ (highly stereoselective reduction); Cylindrocarpon sclerotigenum [Saratani 2003]
- ethyl 4-chloro-3-oxobutanoate + NADPH -> ethyl-4-chloro-3-hydroxybutanoate + NADP+; Candida macedoniensis, Starmerella magnoliae [Kataoka 1992, Wada 1998]
- ethyl 4-chloro-3-oxobutanoate + NADPH -> ethyl-4-chloro-3-hydroxybutanoate + NADP+ (only produces S-enantiomer); Starmerella magnoliae [Yasohara 2000]
- ethyl 4-chloroacetoacetate + NADPH + H+ -> ? + NADP+ (76.9% of the activity with ethyl 2-oxo-4-phenylbutanoate); Pichia kudriavzevii, Pichia kudriavzevii SW 2026 [Li 2010]
- ethyl 4-chloroacetoacetate + NADPH + H+ -> ethyl S-4-chloro-3-hydroxybutyrate + NADP+; Bacillus cereus [Qin 2019]
- ethyl 4-chloroacetoacetate + NADPH + H+ -> ethyl S-4-chloro-3-hydroxybutyrate + NADP+ (100% activity); Bacillus subtilis [Luo 2019]
- ethyl 4-chloroacetoacetate + NADPH + H+ => ethyl (S)-4-chloro-3-hydroxybutanoate + NADP+ (highly enantioselective reduction); Kluyveromyces lactis [Yamamoto 2002]
- ethyl 5-oxohexanoate + NADPH -> ethyl-5-hydroxyhexanoate + NADP+; Candida parapsilosis [Peters 1993]
- ethyl acetoacetate + NADPH + H+ -> ethyl S-3-hydroxybutyrate + NADP+ (23.7% activity compared to ethyl 4-chloroacetoacetate); Bacillus subtilis [Luo 2019]
- ethyl acetoacetate + NADPH -> ? + NADP+; Homo sapiens [Carlquist 2008]
- ethyl benzoylformate + NADPH + H+ -> ? + NADP+ (90.8% of the activity with ethyl 2-oxo-4-phenylbutanoate); Pichia kudriavzevii, Pichia kudriavzevii SW 2026 [Li 2010]
- ethyl benzoylformate + NADPH -> ? + NADP+; Sus scrofa [Tanaka 2008]
- ethyl pyruvate + NADPH + H+ -> ?; Saccharomyces cerevisiae [Ema 2006]
- ethyl pyruvate + NADPH + H+ -> ethyl (2S)-2-hydroxypropanoate + NADP+ (7821% of the activity with 2-chloroacetophenone; product: 100% conversion, 99% enantiomeric excess); Bacillus sp. (in: Bacteria) [Ni 2011]
- ethyl pyruvate + NADPH + H+ -> ethyl 2-hydroxypropanoic acid + NADP+; Saccharomyces cerevisiae [Ema 2006]
- ethyl pyruvate + NADPH + H+ -> ethyl lactate + NADP+; Gluconobacter oxydans [Schweiger 2010]
- ethyl pyruvate + NADPH + H+ <=> ethyl 2-hydroxypropanoic acid + NADP+ (24% activity compared to ethyl 4-chloro-3-oxobutanoate); Starmerella magnoliae [Wada 1998]
- ethyl-2-oxo-2-phenylacetate + NADH + H+ -> (RS)-ethyl-2-hydroxy-2-phenylacetate + NAD+ (86% conversion); Candida parapsilosis, Candida parapsilosis ATCC 7330 [Sudhakara 2017]
- ethyl-2-oxo-2-phenylacetate + NADH + H+ -> ? + NAD+; Candida parapsilosis [Aggarwal 2018]
- ethyl-2-oxo-2-phenylacetate + NADPH + H+ -> (RS)-ethyl-2-hydroxy-2-phenylacetate + NADP+ (100% conversion, 70% S-enantiomeric excess); Candida parapsilosis [Sudhakara 2017]
- ethyl-2-oxo-2-phenylacetate + NADPH + H+ -> ? + NADP+; Candida parapsilosis [Aggarwal 2018]
- ethyl-2-oxo-4-phenylbutanoate + NADH + H+ -> (RS)-ethyl-2-hydroxy-4-phenylbutanoate + NAD+ (84% conversion); Candida parapsilosis [Sudhakara 2017]
- ethyl-2-oxo-4-phenylbutanoate + NADPH + H+ -> (R)-ethyl-2-hydroxy-4-phenylbutanoate + NADP+ (92% conversion, more than 99% R-enantiomeric excess); Candida parapsilosis [Aggarwal 2018]
- ethyl-2-oxo-4-phenylbutanoate + NADPH + H+ -> (RS)-ethyl-2-hydroxy-4-phenylbutanoate + NADP+ (98% conversion, 70% S-enantiomeric excess); Candida parapsilosis [Sudhakara 2017]
- ethyl-4,4,4-trifloro-3-oxo-butanoate + NADH + H+ -> ? + NAD+; Candida parapsilosis [Aggarwal 2018]
- ethyl-4,4,4-trifloro-3-oxo-butanoate + NADPH + H+ -> (R)-ethyl-4,4,4-trifluoro-3-hydroxybutanoate + NADP+ (15% conversion, 69% R-enantiomeric excess); Candida parapsilosis [Aggarwal 2018]
- ethyl-4,4,4-trifloro-3-oxo-butanoate + NADPH + H+ -> ? + NADP+; Candida parapsilosis [Aggarwal 2018]
- ethylpyruvate + NADPH => ? + NADP+ (low activity); Cylindrocarpon sclerotigenum [Saratani 2003]
- fluoxetine + NADPH + H+ -> ?; Saccharomyces cerevisiae [Ema 2006]
- furfural + NADPH + H+ -> furfuryl alcohol + NADP+; Kluyveromyces marxianus [Akita 2015]
- glutaraldehyde + NADPH -> ? + NADP+ (low activity); Rhodotorula glutinis [Kizaki 2005]
- glutathione-4-oxonon-2-enal + NADPH + H+ -> glutathione-4-hydroxynon-2-enal + NADP+; Homo sapiens [Maser 2006a]
- glutathione-4-oxononanal + NADPH + H+ -> glutathione-4-hydroxynonanal + NADP+ (conjugate, molecular modeling of substrate binding in the active site); Homo sapiens [Doorn 2004]
- glutathionyl-nonanal + NADPH + H+ -> ?; Homo sapiens [Moschini 2017]
- heptanal + NADPH + H+ -> heptan-1-ol + NADP+; Kluyveromyces marxianus, Kluyveromyces marxianus DMB1 [Akita 2015]
- heptanophenone + NADPH -> 1-phenylheptan-1-ol + NADP+; Canis lupus familiaris, Sus scrofa [Endo 2007, Imamura 2007]
- heptanophenone + NADPH -> 1-phenylheptan-1-ol + NADP+ (recombinant enzyme); Sus scrofa [Usami 2003]
- hexanal + NADPH + H+ -> hexan-1-ol + NADP+; Kluyveromyces marxianus, Candida parapsilosis [Akita 2015, Karanam 2019]
- hexanophenone + NADPH -> 1-phenylhexan-1-ol + NADP+; Canis lupus familiaris, Sus scrofa [Endo 2007, Imamura 2007]
- hexanophenone + NADPH -> 1-phenylhexan-1-ol + NADP+ (recombinant enzyme); Sus scrofa [Usami 2003]
- hexaphenone + NADPH -> 1-phenylhexan-1-ol + NADP+ (native and recombinant enzymes); Sus scrofa [Shimada 2003]
- hydrindantin + NADPH -> ?; Homo sapiens [Wermuth 1981]
- hydroxyacetone + NADPH + H+ -> glycerol + NADP+; Neurospora crassa [Richter 2011]
- hydroxyacetone + NADPH => ? + NADP+ (low activity); Cylindrocarpon sclerotigenum [Saratani 2003]
- hydroxyacetophenone + NAD+ -> (R)-1-phenyl-1,2-ethanediol + NADH + H+; Candida parapsilosis CCTCC M203011 [Zhang 2016]
- indole 3-acetaldehyde + NADPH -> indole-3-ol + NADP+; Homo sapiens [Wermuth 1981]
- isatin + NADPH + H+ -> 3-hydroxy-2-oxoindole + NADP+; Homo sapiens, Aeropyrum pernix, Gallus gallus [Zimmermann 2009, Hartmanova 2013, Fukuda 2016, Fukuda 2015]
- isatin + NADPH + H+ -> 3-hydroxy-2-oxoindole + NADP+ (17.7% of the activity with ethyl 4-chloro-3-oxobutanoate); Scheffersomyces stipitis [Ye 2009b]
- isatin + NADPH + H+ -> ? + NADP+; Homo sapiens [Hartmanova 2013]
- isatin + NADPH -> ?; Candida macedoniensis [Kataoka 1992]
- isatin + NADPH -> ? + NADP+; Cricetulus griseus, Homo sapiens [Miura 2009a, El-Hawari 2009]
- isatin + NADPH <=> ? + NADP+; Canis lupus familiaris [Endo 2007]
- isatin + NADPH <=> ? + NADP+ (recombinant enzyme); Sus scrofa [Usami 2003]
- isatin + NADPH => ? (isozymes CHCR1-3); Cricetulus griseus [Terada 2003]
- isoamyl pyruvate + NADPH + H+ -> isoamyl lactate + NADP+; Gluconobacter oxydans [Schweiger 2010]
- isopropyl 2-ketopantothenate + NADPH -> ?; Candida macedoniensis [Kataoka 1992]
- isopropyl 3-oxobutyrate + NADPH + H+ -> isopropyl (S)-3-hydroxybutyrate + NADP+ (product: 99% purity of the S-enantiomer); Sporidiobolus salmonicolor [Zhu 2006c]
- isovaleraldehyde + NADPH + H+ -> isoamyl alcohol + NADP+; Kluyveromyces marxianus, Kluyveromyces marxianus DMB1 [Akita 2015]
- ketopantoyl lactone + NADPH -> (R)-pantolactone + NADP+; Rhodotorula glutinis [Kizaki 2005]
- ketopantoyl lactone + NADPH -> ?; Candida macedoniensis, Starmerella magnoliae [Kataoka 1992, Wada 1998]
- loxoprofen + NADPH -> ?; Oryctolagus cuniculus [Imamura 2003]
- menadione + NADPH + H+ -> ?; Homo sapiens [Lakhman 2005, Kandeel 2019]
- menadione + NADPH + H+ -> ? (an anthracyclin, formation of a 13-hydroxy-anthracyclin); Homo sapiens [Slupe 2005]
- menadione + NADPH + H+ -> ? + NADP+; Homo sapiens, Sus scrofa, Gallus gallus, Canis lupus familiaris [Kassner 2008, Bains 2009, Gonzalez-Covarrubias 2008, Hartmanova 2013, Tang 2012, Ferguson 2015, Fukuda 2015]
- menadione + NADPH + H+ -> ? + NADP+ (48% of the activity with 9,10-phenanthrenequinone); Homo sapiens [Moschini 2015]
- menadione + NADPH -> ?; Homo sapiens, Cavia porcellus, Sus scrofa, Gallus gallus, Candida macedoniensis, Oryctolagus cuniculus [Wermuth 1981, Nakayama 1982, Bohren 1987a, Bohren 1987b, Oritani 1992, Nishinaka 1993, Inazu 1992, Kataoka 1992, Imamura 1999, Imamura 2000, Bohren 1994, Schieber 1992, Wermuth 1986]
- menadione + NADPH -> ? (best substrate); Homo sapiens [Doorn 2004]
- menadione + NADPH -> ? + NADP+; Canis lupus familiaris, Homo sapiens, Cricetulus griseus, Rattus norvegicus [Endo 2007, Carlquist 2008, Gonzalez-Covarrubias 2007, Miura 2008, Miura 2009b]
- menadione + NADPH -> ? + NADP+ (artificial substrate); Drosophila melanogaster [Sgraja 2004]
- menadione + NADPH -> ? + NADP+ (native and recombinant enzymes, low activity); Sus scrofa [Shimada 2003]
- menadione + NADPH -> ? + NADP+ (recombinant enzyme); Sus scrofa [Usami 2003]
- methyl 2-chloro-3-oxobutanoate + NADPH + H+ -> (S)-methyl 2-chloro-3-hydroxybutanoate + NADP+; Starmerella magnoliae [Wada 1998]
- methyl 2-chloro-3-oxobutanoate + NADPH + H+ -> (S)-methyl 2-chloro-3-hydroxybutanoate + NADP+ (25.1% of the activity with ethyl 4-chloro-3-oxobutanoate); Scheffersomyces stipitis [Ye 2009b]
- methyl 2-ketopantothenate + NADPH -> ?; Candida macedoniensis [Kataoka 1992]
- methyl 2-oxo-3-phenylpropanoate + NADPH + H+ -> methyl 2-hydroxy-3-phenylpropanoate + NADP+ (86.3% of the activity with ethyl 2-oxo-4-phenylbutanoate); Pichia kudriavzevii [Li 2010]
- methyl 2-oxo-4-phenylbutanoate + NADPH + H+ -> methyl (R)-2-hydroxy-4-phenylbutanoate + NADP+ (88.5% of the activity with ethyl 2-oxo-4-phenylbutanoate); Pichia kudriavzevii [Li 2010]
- methyl 2-oxopropanoate + NADPH + H+ -> methyl (2S)-2-hydroxypropanoate + NADP+ (product: 67% conversion, 99.9% enantiomeric excess); Neurospora crassa [Richter 2011]
- methyl 4-chloro-3-oxobutanoate + NADPH + H+ -> (S)-methyl 4-chloro-3-hydroxybutanoate + NADP+ (25.4% of the activity with ethyl 4-chloro-3-oxobutanoate); Scheffersomyces stipitis [Ye 2009b]
- methyl 4-chloro-3-oxobutanoate + NADPH + H+ <=> methyl 4-chloro-3-hydroxybutanoate + NADP+ (9% activity compared to ethyl 4-chloro-3-oxobutanoate); Starmerella magnoliae [Wada 1998]
- methyl 4-chloroacetoacetate + NADPH => methyl (S)-4-chloro-3-hydroxybutanoate + NADP+ (highly enantioselective reduction); Kluyveromyces lactis [Yamamoto 2002]
- methyl benzoylformate + NADPH + H+ -> ? + NADP+ (79.4% of the activity with ethyl 2-oxo-4-phenylbutanoate); Pichia kudriavzevii [Li 2010]
- methyl glyoxal + NADPH + H+ -> ? + NADP+; Kluyveromyces marxianus, Kluyveromyces marxianus DMB1 [Akita 2015]
- methyl glyoxal + NADPH -> ? + NADP+; Rhodotorula glutinis [Kizaki 2005]
- methyl pyruvate + NADPH -> methyl lactate + NADP+; Rhodotorula glutinis [Kizaki 2005]
- methyl-1,4-benzoquinone + NADPH -> ?; Cavia porcellus [Nakayama 1982]
- methyl-2-oxobutanoate + NADPH + H+ -> ? + NADP+; Neurospora crassa [Richter 2011]
- methyl-2-oxopropanoate + NADPH + H+ -> ? + NADP+; Neurospora crassa [Richter 2011]
- methylglyoxal + NADPH + H+ -> ? + NADP+; Gluconobacter oxydans [Schweiger 2010]
- methylglyoxal + NADPH -> ?; Homo sapiens [Wermuth 1981]
- methylglyoxal + NADPH => ? + NADP+ (very low activity); Kluyveromyces lactis [Yamamoto 2002]
- mitroxantrone + NADPH + H+ -> ?; Homo sapiens [Kandeel 2019]
- mitroxantrone + NADPH + H+ -> ? (an anthracyclin, formation of a 13-hydroxy-anthracyclin); Homo sapiens [Slupe 2005]
- N,N-dimethyl-3-keto-2-thienyl-propanamine + NADPH -> (S)-N,N-dimethyl-3-keto-2-thienyl-propanamine + NADP+ (product: key intermediate in synthesis of (S)-duloxetine); Candida viswanathii [Soni 2008]
- n-butylaldehyde + NADPH -> n-butanol + NADP+; Rhodotorula glutinis [Kizaki 2005]
- n-butyrophenone + NADPH -> 1-phenylbutan-1-ol + NADP+; Canis lupus familiaris [Endo 2007]
- n-butyrophenone + NADPH -> 1-phenylbutan-1-ol + NADP+ (native and recombinant enzymes, low activity); Sus scrofa [Shimada 2003]
- n-butyrophenone + NADPH -> 1-phenylbutan-1-ol + NADP+ (recombinant enzyme); Sus scrofa [Usami 2003]
- n-hexylaldehyde + NADPH -> n-hexanol + NADP+ (low activity); Rhodotorula glutinis [Kizaki 2005]
- NADPH + H+ + oxidized 2,6-dichlorophenolindophenol -> NADP+ + reduced 2,6-dichlorophenolindophenol; Homo sapiens, Sus scrofa [Wermuth 1981, Schieber 1992]
- naphthazarin + NADPH + H+ -> ? (an anthracyclin, formation of a 13-hydroxy-anthracyclin); Homo sapiens [Slupe 2005]
- nonanophenone + NADPH -> 1-phenylnonan-1-ol + NADP+ (recombinant enzyme); Sus scrofa [Usami 2003]
- octanal + NADPH + H+ -> 1-octanol + NADP+; Sus scrofa [Oritani 1992]
- octanal + NADPH + H+ -> octan-1-ol + NADP+; Kluyveromyces marxianus [Akita 2015]
- octyl 4-chloro-3-oxobutanoate + NADPH -> octyl 4-chloro-3-hydroxybutanoate + NADP+; Rhodotorula glutinis [Kizaki 2005]
- octyl 4-chloro-3-oxobutanoate + NADPH -> octyl-4-chloro-3-hydroxybutanoate + NADP+; Candida macedoniensis [Kataoka 1992]
- oracin + NADPH + H+ -> 11-dihydrooracin + NADP+; Homo sapiens [Hartmanova 2013, Kandeel 2019]
- oracin + NADPH + H+ <=> dihydrooracin + NADP+ (a cytostatic drug, isozyme 11beta-HSD1, carbonyl reductase activity, EC 1.1.1.184, stereochemical ratio of 3:1 for R:S enantiomers of the pro-chiral carbonyl centre of oracin, inactivation reaction); Homo sapiens [Maser 2006b]
- oxalacetic acid + NADPH -> ? + NADP+; Rhodotorula glutinis [Kizaki 2005]
- p-anisaldehyde + NADPH + H+ -> p-anisalcohol + NADP+; Kluyveromyces marxianus [Akita 2015]
- p-toluquinone + NADPH + H+ -> ? + NADP+; Gallus gallus [Fukuda 2015]
- p-toluquinone + NADPH -> ?; Candida macedoniensis [Kataoka 1992]
- p-toluquinone + NADPH -> ? + NADP+; Aeropyrum pernix [Fukuda 2016]
- pentanal + NADPH + H+ -> pentan-1-ol + NADP+; Candida parapsilosis, Candida parapsilosis ATCC 7330 [Karanam 2019]
- phenyl 3-oxobutyrate + NADPH + H+ -> phenyl (S,R)-3-hydroxybutyrate + NADP+ (product: 56% S-enantiomer); Sporidiobolus salmonicolor [Zhu 2006c]
- phenyl cyclopropyl ketone + NADPH + H+ -> ?; Sporidiobolus salmonicolor [Zhu 2006b]
- phenylglyoxal + 2 NADPH + 2 H+ -> (R)-1-phenyl-1,2-ethanediol + 2 NADP+ (product: 99% yield and 99% enantiomeric excess, by coupling with D-glucose dehydrogenase for the regeneration of cofactor NADPH); Komagataella pastoris [Li 2013]
- phenylglyoxal + NADPH + H+ -> ? + NADP+; Gluconobacter oxydans [Schweiger 2010]
- phenylglyoxal + NADPH -> ?; Homo sapiens, Cavia porcellus, Sus scrofa [Wermuth 1981, Usui 1984, Bohren 1994, Schieber 1992]
- polyketid + NADPH -> ? (enzyme acts on the nascent polyketid chain from polyketid synthase reaction and reduces the carbonyl group at C-9); Streptomyces coelicolor [Teartasin 2004]
- propanal + NADPH + H+ -> propan-1-ol + NADP+; Candida parapsilosis, Candida parapsilosis ATCC 7330 [Karanam 2019]
- propanal + NADPH + H+ -> propan-1-ol + NADP+ (54% of the activity with ethyl 2-methyl-3-oxobutanoate); Thermotoga maritima [Ma 2013]
- propionaldehyde + NADPH -> propanol + NADP+ (low activity); Rhodotorula glutinis [Kizaki 2005]
- propiophenone + NADPH -> 1-phenylpropan-1-ol + NADP+; Rhodotorula glutinis, Sus scrofa [Kizaki 2005, Imamura 2007]
- propiophenone + NADPH -> 1-phenylpropan-1-ol + NADP+ (native and recombinant enzymes, low activity); Sus scrofa [Shimada 2003]
- propiophenone + NADPH -> 1-phenylpropan-1-ol + NADP+ (recombinant enzyme); Sus scrofa [Usami 2003]
- prostaglandin A1 + NADPH <=> ? (isozymes CHCR1 and 2, no activity with isozyme CHCR3); Cricetulus griseus [Terada 2003]
- prostaglandin A1-GSH + NADPH -> ?; Homo sapiens [Wermuth 1981]
- prostaglandin A1-GSH + NADPH -> ? (only enzyme forms T3, V1, V2); Rattus norvegicus [Iwata 1990]
- prostaglandin A2 + NADPH <=> ? (isozymes CHCR1 and 2, no activity with isozyme CHCR3); Cricetulus griseus [Terada 2003]
- prostaglandin B2 + NADPH -> ?; Homo sapiens [Inazu 1992]
- prostaglandin B2 + NADPH <=> ? (isozymes CHCR1 and 2, no activity with isozyme CHCR3); Cricetulus griseus [Terada 2003]
- prostaglandin D2 + NADPH <=> ? (isozymes CHCR1 and 2, no activity with isozyme CHCR3); Cricetulus griseus [Terada 2003]
- prostaglandin E1 + NADPH + H+ <=> ?; Homo sapiens [Wermuth 1981]
- prostaglandin E2 + NADPH + H+ -> prostaglandin F2alpha + NADP+; Gallus gallus, Homo sapiens [Fukuda 2015, Kandeel 2019]
- prostaglandin E2 + NADPH + H+ <=> prostaglandin F2alpha + NADP+; Sus scrofa [Schieber 1992]
- prostaglandin E2 + NADPH -> ?; Homo sapiens [Bohren 1994]
- prostaglandin E2 + NADPH -> ? (only enzyme forms CR2, CR8); Homo sapiens [Inazu 1992]
- prostaglandin E2 + NADPH -> prostaglandin F2alpha + NADP+; Homo sapiens [Gonzalez-Covarrubias 2007]
- prostaglandin E2 + NADPH <=> ? (isozymes CHCR1 and 2, no activity with isozyme CHCR3); Cricetulus griseus [Terada 2003]
- prostaglandin F2alpha + NADPH <=> ? (isozymes CHCR1 and 2, no activity with isozyme CHCR3); Cricetulus griseus [Terada 2003]
- pyrenophorin + NADPH + H+ -> ?; Saccharomyces cerevisiae [Ema 2006]
- pyridin-4-carboxyaldehyde + NADPH -> pyridin-4-ylmethanol + NADP+ (artificial substrate); Drosophila melanogaster [Sgraja 2004]
- pyridine-3-aldehyde + NADPH -> ?; Cavia porcellus, Sus scrofa, Gallus gallus, Mus musculus, Oryctolagus cuniculus [Nakayama 1982, Oritani 1992, Nishinaka 1993, Nakanishi 1996, Imamura 1999]
- pyridine-3-aldehyde + NADPH -> pyridin-3-ylbutanol + NADP+ (native and recombinant enzymes, low activity); Sus scrofa [Shimada 2003]
- pyridine-4-aldehyde + NADPH + H+ -> pyridin-4-ylmethanol + NADP+; Rhodotorula glutinis [Kizaki 2005]
- pyridine-4-aldehyde + NADPH + H+ -> pyridin-4-ylmethanol + NADP+ (native and recombinant enzymes); Sus scrofa [Shimada 2003]
- pyridine-4-aldehyde + NADPH + H+ -> pyridin-4-ylmethanol + NADP+ (recombinant enzyme); Sus scrofa [Usami 2003]
- pyridine-4-aldehyde + NADPH -> ?; Cavia porcellus, Sus scrofa, Oryctolagus cuniculus [Matsuura 1988, Oritani 1992, Usui 1984, Imamura 1999]
- pyridine-4-aldehyde + NADPH => ?; Cavia porcellus [Nakayama 1982]
- pyridine-4-carboxaldehyde + NADPH -> ?; Homo sapiens [Inazu 1992, Bohren 1994]
- S-1-phenyl-1-butanol + NADPH -> ? + NADP+; Canis lupus familiaris [Endo 2007]
- S-nitrosoglutathione + NADPH + H+ -> ? + NADP+; Homo sapiens [Staab 2011]
- S-nitrosoglutathione + NADPH + H+ -> ? + NADP+ (no substrate for wild-type, but substrate for mutants D236A/K238P/D239K/S240A/I241T/R242K/T243S/V244P, P230W/D236A/K238P/D239K/S240A/I241T/R242K/T243S/V244P, and Q142M/C143S/P230W/D236A/K238P/D239K/S240A/I241T/R242K/T243S/V244P/H270S); Homo sapiens [Staab 2011]
- t-butyl 6-cyano-(5R)-hydroxy-3-oxohexanoate + NADPH + H+ -> t-butyl 6-cyano-(3R,5R)-dihydroxyhexanoate + NADP+ (high stereoselectivity, 94% conversion in 4 h); [Candida] boidinii, [Candida] boidinii CGMCC 9446 [Jin 2019]

References:
[Wermuth 1981] Wermuth, B. Purification and properties of an NADPH-dependent carbonyl reductase from human brain. Relationship to prostaglandin 9-ketoreductase and xenobiotic ketone reductase (1981), J. Biol. Chem., 256, 1206-1213.
[Nakayama 1982] Nakayama, T.; Hara, A.; Sawada, H. Purification and characterization of a novel pyrazole-sensitive carbonyl reductase in guinea pig lung (1982), Arch. Biochem. Biophys., 217, 564-573.
[Bohren 1987a] Bohren, K.M.; von Wartburg, J.P.; Wermuth, B. Inactivation of carbonyl reductase from human brain by phenylglyoxal and 2,3-butanedione: a comparison with aldehyde reductase and aldose reductase (1987), Biochim. Biophys. Acta, 916, 185-192.
[Iwata 1990] Iwata, N.; Inazu, N.; Takeo, S.; Satoh, T. Carbonyl reductases from rat testis and vas deferens. Purification, properties and localization (1990), Eur. J. Biochem., 193, 75-81.
[Matsuura 1988] Matsuura, K.; Nakayama, T.; Nakagawa, M.; Hara, A.; Sawada, H. Kinetic mechanism of pulmonary carbonyl reductase (1988), Biochem. J., 252, 17-22.
[Bohren 1987b] Bohren, K.M.; von Wartburg, J.P.; Wermuth, B. Kinetics of carbonyl reductase from human brain (1987), Biochem. J., 244, 165-171.
[Oritani 1992] Oritani, H.; Deyashiki, Y.; Nakayama, T.; Hara, A.; Sawada, H.; Matsuura, K.; Bunai, Y.; Ohya, I. Purification and characterization of pig lung carbonyl reductase (1992), Arch. Biochem. Biophys., 292, 539-547.
[Usui 1984] Usui, S.; Hara, A.; Nakayama, T.; Sawada, H. Purification and characterization of two forms of microsomal carbonyl reductase in guinea pig liver (1984), Biochem. J., 223, 697-705.
[Nishinaka 1993] Nishinaka, T.; Kinoshita, Y.; Terada, N.; Terada, T.; Mizoguchi, T.; Nishihara, T. Characterization of multiple forms of carbonyl reductase from chicken liver (1993), Enzyme, 46, 221-228.
[Inazu 1992] Inazu, N.; Ruepp, B.; Wirth, H.; Wermuth, B. Carbonyl reductase from human testis: purification and comparison with carbonyl reductase from human brain and rat testis (1992), Biochim. Biophys. Acta, 1116, 50-56.
[Kataoka 1992] Kataoka, M.; Doi, Y.; Sim, T.S.; Shimizu, S.; Yamada, H. A novel NADPH-dependent carbonyl reductase of Candida macedoniensis: purification and characterization (1992), Arch. Biochem. Biophys., 294, 469-474.
[Nakanishi 1996] Nakanishi, M.; Kakumoto, M.; Matsuura, K.; Deyashiki, Y.; Tanaka, N.; Nonaka, T.; Mitsui, Y.; Hara, A. Involvement of two basic residues (Lys-17 and Arg-39) of mouse lung carbonyl reductase in NADP(H)-binding and fatty acid activation: site-directed mutagenesis and kinetic analyses (1996), J. Biochem., 120, 257-263.
[Imamura 1999] Imamura, Y.; Migita, T.; Otagiri, M.; Choshi, T.; Hibino, S. Purification and catalytic properties of a tetrameric carbonyl reductase from rabbit heart (1999), J. Biochem., 125, 41-47.
[Imamura 2000] Imamura, Y.; Migita, T.; Uriu, Y.; Otagiri, M.; Okawara, T. Inhibitory effects of flavonoids on rabbit heart carbonyl reductase (2000), J. Biochem., 127, 653-658.
[Peters 1993] Peters, J.; Minuth, T.; Kula, M.R. A novel NADH-dependent carbonyl reductase with an extremely broad substrate range from Candida parapsilosis: purification and characterization (1993), Enzyme Microb. Technol., 15, 950-958.
[Bohren 1994] Bohren, K.M.; Wermuth, B.; Harrison, D.; Ringe, D.; Petsko, G.A.; Gabbay, K.H. Expression, crystallization and preliminary crystallographic analysis of human carbonyl reductase (1994), J. Mol. Biol., 244, 659-664.
[Wada 1998] Wada, M.; Kataoka, M.; Kawabata, H.; Yasohara, Y.; Kizaki, N.; Hasegawa, J.; Shimizu, S. Purification and characterization of NADPH-dependent carbonyl reductase, involved in stereoselective reduction of ethyl 4-chloro-3-oxobutanoate, from Candida magnoliae (1998), Biosci. Biotechnol. Biochem., 62, 280-285.
[Yasohara 2000] Yasohara, Y.; Kizaki, N.; Hasegawa, J.; Wada, M.; Kataoka, M.; Shimizu, S. Molecular cloning and overexpression of the gene encoding an NADPH-dependent carbonyl reductase from Candida magnoliae, involved in stereoselective reduction of ethyl 4-chloro-3-oxobutanoate (2000), Biosci. Biotechnol. Biochem., 64, 1430-1436.
[Schieber 1992] Schieber, A.; Frank, R.W.; Ghisla, S. Purification and properties of prostaglandin 9-ketoreductase from pig and human kidney. Identity with human carbonyl reductase (1992), Eur. J. Biochem., 206, 491-502.
[Wermuth 1986] Wermuth, B.; Platts, K.L.; Seidel, A.; Oesch, F. Carbonyl reductase provides the enzymatic basis of quinone detoxication in man (1986), Biochem. Pharmacol., 35, 1277-1282.
[Teartasin 2004] Teartasin, W.; Limpkin, C.; Glod, F.; Spencer, J.; Cox, R.J.; Simpson, T.J.; Crosby, J.; Crump, M.P.; Hadfield, A.T. Expression, purification and preliminary x-ray diffraction analysis of a ketoreductase from a type II polyketide synthase (2004), Acta Crystallogr. Sect. D, D60, 1137-1138.
[Doorn 2004] Doorn, J.A.; Maser, E.; Blum, A.; Claffey, D.J.; Petersen, D.R. Human carbonyl reductase catalyzes reduction of 4-oxonon-2-enal (2004), Biochemistry, 43, 13106-13114.
[Yamamoto 2002] Yamamoto, H.; Kimoto, N.; Matsuyama, A.; Kobayashi, Y. Purification and properties of a carbonyl reductase useful for production of ethyl (S)-4-chloro-3-hydroxybutanoate from Kluyveromyces lactis (2002), Biosci. Biotechnol. Biochem., 66, 1775-1778.
[Saratani 2003] Saratani, Y.; Uheda, E.; Yamamoto, H.; Nishimura, A.; Yoshizako, F. Purification and properties of a carbonyl reductase involved in stereoselective reduction of ethyl 4-chloro-3-oxobutanoate from Cylindrocarpon sclerotigenum IFO 31855 (2003), Biosci. Biotechnol. Biochem., 67, 1417-1420.
[Kizaki 2005] Kizaki, N.; Sawa, I.; Yano, M.; Yasohara, Y.; Hasegawa, J. Purification and characterization of a yeast carbonyl reductase for synthesis of optically active (R)-styrene oxide derivatives (2005), Biosci. Biotechnol. Biochem., 69, 79-86.
[Usami 2003] Usami, N.; Ishikura, S.; Abe, H.; Nagano, M.; Uebuchi, M.; Kuniyasu, A.; Otagiri, M.; Nakayama, H.; Imamura, Y.; Hara, A. Cloning, expression and tissue distribution of a tetrameric form of pig carbonyl reductase (2003), Chem. Biol. Interact., 143-144, 353-361.
[Terada 2003] Terada, T.; Sugihara, Y.; Nakamura, K.; Mizobuchi, H.; Maeda, M. Further characterization of chinese hamster carbonyl reductases (CHCRs) (2003), Chem. Biol. Interact., 143-144, 373-381.
[Imamura 2003] Imamura, Y.; Koga, T.; Shimada, H.; Otagiri, M. Inactivation of rabbit liver carbonyl reductase by phenylglyoxal and 2,3,4-trinitrobenzenesulfonate sodium (2003), J. Enzyme Inhib. Med. Chem., 18, 35-39.
[Sgraja 2004] Sgraja, T.; Ulschmid, J.; Becker, K.; Schneuwly, S.; Klebe, G.; Reuter, K.; Heine, A. Structural insights into the neuroprotective-acting carbonyl reductase Sniffer of Drosophila melanogaster (2004), J. Mol. Biol., 342, 1613-1624.
[Shimada 2003] Shimada, H.; Fujiki, S.; Oginuma, M.; Asakawa, M.; Okawara, T.; Kato, K.; Yamamura, S.; Akita, H.; Hara, A.; Imamura, Y. Stereoselective reduction of 4-benzoylpyridine by recombinant pig heart carbonyl reductase (2003), J. Mol. Catal. B, 23, 29-35.
[Maser 2006a] Maser, E. Neuroprotective role for carbonyl reductase? (2006), Biochem. Biophys. Res. Commun., 340, 1019-1022.
[Slupe 2005] Slupe, A.; Williams, B.; Larson, C.; Lee, L.M.; Primbs, T.; Bruesch, A.J.; Bjorklund, C.; Warner, D.L.; Peloquin, J.; Shadle, S.E.; Gambliel, H.A.; Cusack, B.J.; Olson, R.D.; Charlier, H.A. Reduction of 13-deoxydoxorubicin and daunorubicinol anthraquinones by human carbonyl reductase (2005), Cardiovasc. Toxicol., 5, 365-376.
[Lakhman 2005] Lakhman, S.S.; Ghosh, D.; Blanco, J.G. Functional significance of a natural allelic variant of human carbonyl reductase 3 (CBR3) (2005), Drug Metab. Dispos., 33, 254-257.
[Zhu 2006b] Zhu, D.; Hua, L. Enantioselective enzymatic reductions of sterically bulky aryl alkyl ketones catalyzed by a NADPH-dependent carbonyl reductase (2006), J. Org. Chem., 71, 9484-9486.
[Maser 2006b] Maser, E.; Wsol, V.; Martin, H.J. 11beta-Hydroxysteroid dehydrogenase type 1: purification from human liver and characterization as carbonyl reductase of xenobiotics (2006), Mol. Cell. Endocrinol., 248, 34-37.
[Zhu 2006c] Zhu, D.; Yang, Y.; Buynak, J.D.; Hua, L. Stereoselective ketone reduction by a carbonyl reductase from Sporobolomyces salmonicolor. Substrate specificity, enantioselectivity and enzyme-substrate docking studies (2006), Org. Biomol. Chem., 4, 2690-2695.
[Ema 2006] Ema, T.; Yagasaki, H.; Okita, N.; Takeda, M.; Sakai, T. Asymmetric reduction of ketones using recombinant E. coli cells that produce a versatile carbonyl reductase with high enantioselectivity and broad substrate specificity (2006), Tetrahedron, 62, 6143-6149.
[Endo 2007] Endo, S.; Matsunaga, T.; Nagano, M.; Abe, H.; Ishikura, S.; Imamura, Y.; Hara, A. Characterization of an oligomeric carbonyl reductase of dog liver: its identity with peroxisomal tetrameric carbonyl reductase (2007), Biol. Pharm. Bull., 30, 1787-1791.
[Carlquist 2008] Carlquist, M.; Frejd, T.; Gorwa-Grauslund, M.F. Flavonoids as inhibitors of human carbonyl reductase 1 (2008), Chem. Biol. Interact., 174, 98-108.
[Gonzalez-Covarrubias 2007] Gonzalez-Covarrubias, V.; Ghosh, D.; Lakhman, S.S.; Pendyala, L.; Blanco, J.G. A functional genetic polymorphism on human carbonyl reductase 1 (CBR1 V88I) impacts on catalytic activity and NADPH binding affinity (2007), Drug Metab. Dispos., 35, 973-980.
[Imamura 2007] Imamura, Y.; Narumi, R.; Shimada, H. Inhibition of carbonyl reductase activity in pig heart by alkyl phenyl ketones (2007), J. Enzyme Inhib. Med. Chem., 22, 105-109.
[Soni 2008] Soni, P.; Kansal, H.; Banerjee, U.C. Optimization of process parameters for the production of carbonyl reductase by Candida viswanathii in a laboratory-scale fermentor (2008), J. Ind. Microbiol. Biotechnol., 35, 167-173.
[Miura 2008] Miura, T.; Nishinaka, T.; Terada, T. Different functions between human monomeric carbonyl reductase 3 and carbonyl reductase 1 (2008), Mol. Cell. Biochem., 315, 113-121.
[Tanaka 2008] Tanaka, N.; Aoki, K.; Ishikura, S.; Nagano, M.; Imamura, Y.; Hara, A.; Nakamura, K.T. Molecular basis for peroxisomal localization of tetrameric carbonyl reductase (2008), Structure, 16, 388-397.
[Miura 2009a] Miura, T.; Nishinaka, T.; Takama, M.; Murakami, M.; Terada, T. Chinese hamster monomeric carbonyl reductases of the short-chain dehydrogenase/reductase superfamily (2009), Chem. Biol. Interact., 178, 110-116.
[Miura 2009b] Miura, T.; Itoh, Y.; Takada, M.; Tsutsui, H.; Yukimura, T.; Nishinaka, T.; Terada, T. Investigation of the role of the amino acid residue at position 230 for catalysis in monomeric carbonyl reductase 3 (2009), Chem. Biol. Interact., 178, 211-214.
[El-Hawari 2009] El-Hawari, Y.; Favia, A.D.; Pilka, E.S.; Kisiela, M.; Oppermann, U.; Martin, H.J.; Maser, E. Analysis of the substrate-binding site of human carbonyl reductases CBR1 and CBR3 by site-directed mutagenesis (2009), Chem. Biol. Interact., 178, 234-241.
[Kassner 2008] Kassner, N.; Huse, K.; Martin, H.J.; Goedtel-Armbrust, U.; Metzger, A.; Meineke, I.; Brockmoeller, J.; Klein, K.; Zanger, U.M.; Maser, E.; Wojnowski, L. Carbonyl reductase 1 is a predominant doxorubicin reductase in the human liver (2008), Drug Metab. Dispos., 36, 2113-2120.
[Bains 2009] Bains, O.S.; Karkling, M.J.; Grigliatti, T.A.; Reid, R.E.; Riggs, K.W. Two nonsynonymous single nucleotide polymorphisms of human carbonyl reductase 1 demonstrate reduced in vitro metabolism of daunorubicin and doxorubicin (2009), Drug Metab. Dispos., 37, 1107-1114.
[Gonzalez-Covarrubias 2008] Gonzalez-Covarrubias, V.; Kalabus, J.L.; Blanco, J.G. Inhibition of polymorphic human carbonyl reductase 1 (CBR1) by the cardioprotectant flavonoid 7-monohydroxyethyl rutoside (monoHER) (2008), Pharm. Res., 25, 1730-1734.
[Zimmermann 2009] Zimmermann, T.; Niesen, F.; Pilka, E.; Knapp, S.; Oppermann, U.; Maier, M. Discovery of a potent and selective inhibitor for human carbonyl reductase 1 from propionate scanning applied to the macrolide zearalenone (2009), Bioorg. Med. Chem., 17, 530-536.
[Ye 2009b] Ye, Q.; Yan, M.; Yao, Z.; Xu, L.; Cao, H.; Li, Z.; Chen, Y.; Li, S.; Bai, J.; Xiong, J.; Ying, H.; Ouyang, P. A new member of the short-chain dehydrogenases/reductases superfamily: purification, characterization and substrate specificity of a recombinant carbonyl reductase from Pichia stipitis (2009), Biores. Technol., 100, 6022-6027.
[Ma 2013] Ma, Y.H.; Lv, D.Q.; Zhou, S.; Lai, D.Y.; Chen, Z.M. Characterization of an aldo-keto reductase from Thermotoga maritima with high thermostability and a broad substrate spectrum (2013), Biotechnol. Lett., 35, 757-762.
[Richter 2011] Richter, N.; Hummel, W. Biochemical characterisation of a NADPH-dependent carbonyl reductase from Neurospora crassa reducing alpha- and beta-keto esters (2011), Enzyme Microb. Technol., 48, 472-479.
[Schweiger 2010] Schweiger, P.; Gross, H.; Deppenmeier, U. Characterization of two aldo-keto reductases from Gluconobacter oxydans 621H capable of regio- and stereoselective alpha-ketocarbonyl reduction (2010), Appl. Microbiol. Biotechnol., 87, 1415-1426.
[Ni 2011] Ni, Y.; Li, C.X.; Ma, H.M.; Zhang, J.; Xu, J.H. Biocatalytic properties of a recombinant aldo-keto reductase with broad substrate spectrum and excellent stereoselectivity (2011), Appl. Microbiol. Biotechnol., 89, 1111-1118.
[Staab 2011] Staab, C.A.; Hartmanova, T.; El-Hawari, Y.; Ebert, B.; Kisiela, M.; Wsol, V.; Martin, H.J.; Maser, E. Studies on reduction of S-nitrosoglutathione by human carbonyl reductases 1 and 3 (2011), Chem. Biol. Interact., 191, 95-103.
[Hartmanova 2013] Hartmanova, T.; Tambor, V.; Len?o, J.; Staab-Weijnitz, C.A.; Maser, E.; Wsol, V. S-nitrosoglutathione covalently modifies cysteine residues of human carbonyl reductase 1 and affects its activity (2013), Chem. Biol. Interact., 202, 136-145.
[Tang 2012] Tang, X.; Mu, P.; Wu, J.; Jiang, J.; Zhang, C.; Zheng, M.; Deng, Y. Carbonyl reduction of mequindox by chicken and porcine cytosol and cloned carbonyl reductase 1 (2012), Drug Metab. Dispos., 40, 788-795.
[Li 2010] Li, N.; Ni, Y.; Sun, Z. Purification and characterization of carbonyl reductase from Candida krusei SW 2026 involved in enantioselective reduction of ethyl 2-oxo-4-phenylbutyrate (2010), J. Mol. Catal. B, 66, 190-197.
[Li 2013] Li, Z.; Liu, W.; Chen, X.; Jia, S.; Wu, Q.; Zhu, D.; Ma, Y. Highly enantioselective double reduction of phenylglyoxal to (R)-1-phenyl-1,2-ethanediol by one NADPH-dependent yeast carbonyl reductase with a broad substrate profile (2013), Tetrahedron, 69, 3561-3564.
[Ferguson 2015] Ferguson, D.C.; Cheng, Q.; Blanco, J.G. Characterization of the canine snthracycline-metabolizing enzyme carbonyl reductase 1 (cbr1) and the functional isoform cbr1 V218 (2015), Drug Metab. Dispos., 43, 922-927.
[Fukuda 2016] Fukuda, Y.; Sakuraba, H.; Araki, T.; Ohshima, T.; Yoneda, K. Catalytic properties and crystal structure of thermostable NAD(P)H-dependent carbonyl reductase from the hyperthermophilic archaeon Aeropyrum pernix K1 (2016), Enzyme Microb. Technol., 91, 17-25.
[Fukuda 2015] Fukuda, Y.; Sone, T.; Sakuraba, H.; Araki, T.; Ohshima, T.; Shibata, T.; Yoneda, K. A novel NAD(P)H-dependent carbonyl reductase specifically expressed in the thyroidectomized chicken fatty liver: catalytic properties and crystal structure (2015), FEBS J., 282, 3918-3928.
[Akita 2015] Akita, H.; Watanabe, M.; Suzuki, T.; Nakashima, N.; Hoshino, T. Molecular cloning and characterization of two YGL039w genes encoding broad specificity NADPH-dependent aldehyde reductases from Kluyveromyces marxianus strain DMB1 (2015), FEMS Microbiol. Lett., 362, pii: fnv116.
[Moschini 2015] Moschini, R.; Peroni, E.; Rotondo, R.; Renzone, G.; Melck, D.; Cappiello, M.; Srebot, M.; Napolitano, E.; Motta, A.; Scaloni, A.; Mura, U.; Del-Corso, A. NADP(+)-dependent dehydrogenase activity of carbonyl reductase on glutathionylhydroxynonanal as a new pathway for hydroxynonenal detoxification (2015), Free Radic. Biol. Med., 83, 66-76.
[Zhang 2016] Zhang, R.; Wang, L.; Xu, Y.; Liang, H.; Zhou, X.; Jiang, J.; Li, Y.; Xiao, R.; Ni, Y. In situ expression of (R)-carbonyl reductase rebalancing an asymmetric pathway improves stereoconversion efficiency of racemic mixture to (S)-phenyl-1,2-ethanediol in Candida parapsilosis CCTCC M203011 (2016), Microb. Cell Fact., 15, 143.
[Jin 2019] Jin, Q.; Wu, Z.; Dou, Y.; Yang, Y.; Xia, J.; Jin, Z. A novel carbonyl reductase with anti-Prelog stereospecificity for the production of t-butyl 6-cyano-(3R,5R)-dihydroxyhexanoate (2019), 3 Biotech, 9, 194 .
[Luo 2019] Luo, W.; Du, H.; Bonku, E.; Hou, Y.; Li, L.; Wang, X.; Yang, Z. An alkali-tolerant carbonyl reductase from Bacillus subtilis by gene mining identification and application (2019), Catal. Lett., 149, 2973-2983 .
[Qin 2019] Qin, Y.; Ruan, T.; Hou, H.; Hou, Y.; Yang, Z.; Quan, C. A novel thermal stable carbonyl reductase from Bacillus cereus by gene mining as biocatalyst for beta-carbonyl ester asymmetric reduction reaction (2019), Catal. Lett., 149, 610-618 .
[Karanam 2019] Karanam, V.; Chaudhury, D.; Chadha, A. Understanding (R) specific carbonyl reductase from candida parapsilosis ATCC 7330 [CpCR] Substrate scope, kinetic studies and the role of zinc (2019), Catalysts, 9, 702 .
[Moschini 2017] Moschini, R.; Rotondo, R.; Renzone, G.; Balestri, F.; Cappiello, M.; Scaloni, A.; Mura, U.; Del-Corso, A. Kinetic features of carbonyl reductase 1 acting on glutathionylated aldehydes (2017), Chem. Biol. Interact., 276, 127-132 .
[Aggarwal 2018] Aggarwal, N.; Ananthathamula, R.; Karanam, V.; Doble, M.; Chadha, A. Understanding substrate specificity and enantioselectivity of carbonyl reductase from Candida parapsilosis ATCC 7330 (CpCR) Experimental and modeling studies (2018), Mol. Catal., 460, 40-45 .
[Sudhakara 2017] Sudhakara, S.; Chadha, A. A carbonyl reductase from Candida parapsilosis ATCC 7330 substrate selectivity and enantiospecificity (2017), Org. Biomol. Chem., 15, 4165-4171 .
[Kandeel 2019] Kandeel, M.; Al-Taher, A.; Al-Nazawi, M.; Ohhashi, K. Substructural dynamics of the phase-I drug metabolizing enzyme, carbonyl reductase 1, in response to various substrate and inhibitor configurations (2019), Trop. J. Pharm. Res., 18, 1635-1641 .